TRIM33 (tripartite motif containing 33)
Homo sapiens, PhosphoSitePlus regulatory sites

Protein type: EC 6.3.2.-; EC 6.3.2.19; KINASE; Kinase, protein; Ligase; Protein kinase, atypical; Transcription, coactivator/corepressor; UBIQUITIN LIGASE; Ubiquitin conjugating system; Ubiquitin ligase
UniProt: Q9UPN9

Modified sites with a known effect (4):
- K5 ubiquitylation: ___MAENkGGGEAES | function: protein degradation; ubiquitination | PMID 37771771
- Y524 phosphorylation: QHMQQQVyAQKHQQL | function: molecular association, regulation; intracellular localization | process: transcription, induced; signaling pathway regulation | protein binding: SMAD3 (disrupted) | note: regulates TGFB-SMAD2/3 signaling and epithelial to mesenchymal transition | PMID 30177833
- Y610 phosphorylation: PRHSGPQySMMQPHL | function: molecular association, regulation; intracellular localization | process: transcription, induced; signaling pathway regulation | protein binding: SMAD3 (disrupted) | note: regulates TGFB-SMAD2/3 signaling and epithelial to mesenchymal transition | PMID 30177833
- Y1048 phosphorylation: MMKVVQVyADTQEIN | domain Bromodomain | function: molecular association, regulation; intracellular localization | process: transcription, induced; signaling pathway regulation | protein binding: SMAD3 (disrupted) | note: regulates TGFB-SMAD2/3 signaling and epithelial to mesenchymal transition | PMID 30177833
